# References for The Viral Pore-forming Membrane Fusion Protein-4 (VMFP4) Family (TC 1.G.4)

Apellaniz B., Huarte N., Largo E. and Nieva JL. (2014). The three lives of viral fusion peptides. Chem Phys Lipids. 181:40-55.
Elmasri, Z., V. Negi, R.J. Kuhn, and J. Jose. (2022). Requirement of a functional ion channel for Sindbis virus glycoprotein transport, CPV-II formation, and efficient virus budding. PLoS Pathog 18: e1010892.
Gibbons, D.L., M.C. Vaney, A. Roussel, A. Vigouroux, B. Reilly, J. Lepault, M. Kielian, and F.A. Rey. (2004). Conformational change and protein-protein interactions of the fusion protein of Semliki Forest virus. Nature 427: 320-325.
Huang, T.C. and W.B. Fischer. (2022). Predicting the Assembly of the Transmembrane Domains of Viral Channel Forming Proteins and Peptide Drug Screening Using a Docking Approach. Biomolecules 12:.
Hyser, J.M. and M.K. Estes. (2015). Pathophysiological Consequences of Calcium-Conducting Viroporins. Annu Rev Virol 2: 473-496.
Melton, J.V., G.D. Ewart, R.C. Weir, P.G. Board, E. Lee, and P.W. Gage. (2002). Alphavirus 6K proteins form ion channels. J. Biol. Chem. 277: 46923-46931.
Nyfeler, S., K. Senn, and C. Kempf. (2001). Expression of Semliki Forest virus E1 protein in Escherichia coli. Low pH-induced pore formation. J. Biol. Chem. 276: 15453-15457.